Reaction: chloroacetaldehyde (MNXM1816) + 2 H(+) (MNXM1) + 2 Ferrocytochrome c (MNXM731957) = 2-chloroethanol (MNXM2318) + 2 Ferricytochrome c (MNXM731952)
Mass and charge balanced.
Compounds:
- chloroacetaldehyde (MNXM1816; chebi:27871), C2H3ClO, charge 0, SMILES O=CCCl
- H(+) (MNXM1; mnx:PROTON), H, charge 1, SMILES [H+]
- Ferrocytochrome c (MNXM731957; keggC:C00126), C42H44FeN8O8S2*4, charge 0, SMILES [*]NC(=O)[C@H](CSC(C)C1=C(C)/C2=C/C3=C(C(C)SC[C@H](NC([*])=O)C(=O)N[*])C(C)=C4/C=C5\N=C(/C=C6C(/CCC(=O)O)=C(C)/C(=C/C1=N2)N/6[Fe]N43)C(CCC(=O)O)=C5C)NC([*])=O
- 2-chloroethanol (MNXM2318; chebi:28200), C2H5ClO, charge 0, SMILES OCCCl
- Ferricytochrome c (MNXM731952; keggC:C00125), C42H44FeN8O8S2*4, charge 1, SMILES [*]NC(=O)[C@H](CSC(C)C1=C(C)/C2=C/C3=C(C(C)SC[C@H](NC([*])=O)C(=O)N[*])C(C)=C4/C=C5\N=C(/C=C6C(/CCC(=O)O)=C(C)/C(=C/C1=N2)N/6[Fe+]N43)C(CCC(=O)O)=C5C)NC([*])=O

The same reaction in each source database:
- KEGG: 2-Chloroethanol + 2 Ferricytochrome c <=> Chloroacetaldehyde + 2 Ferrocytochrome c + 2 H+

Names: 2-chloroethanol:cytochrome c oxidoreductase; alcohol dehydrogenase (cytochrome c)
EC numbers: 1.1.2.8 (alcohol dehydrogenase (cytochrome c))
Source identifiers: KEGG R05285
MetaNetX MNXR139349
